1,7-dihydroxy-6-methoxy-2-methylanthraquinone (cpd25755) in ModelSEED biochemistry

formula C16H12O5, charge 0, mass 284.0; SMILES COc1cc2c(cc1O)C(=O)c1c(ccc(C)c1O)C2=O; InChIKey BVNMMZKNCPOEFW-UHFFFAOYSA-N

Synonyms: robustaquinone D

MetaCyc CPD-9618

Formed in:
- 1,6,7-trihydroxy-2-methylanthraquinone => 1,7-dihydroxy-6-methoxy-2-methylanthraquinone (rxn28432)
Consumed in:
- 1,7-dihydroxy-6-methoxy-2-methylanthraquinone => 1,7,8-trihydroxy-6-methoxy-2-methylanthraquinone (rxn28433)
- 1,7-dihydroxy-6-methoxy-2-methylanthraquinone => 1-hydroxy-6,7-dimethoxy-2-methylanthraquinone (rxn28439)
- 1,7-dihydroxy-6-methoxy-2-methylanthraquinone => 1,5,7-trihydroxy-6-methoxy-2-methylanthraquinone (rxn28440)